Unc13b (MGI:MGI:1342278)
Organism: Mus musculus
Type: Gene Ontology causal activity model

Annotated activities:
- Unc13b acts causally upstream of or within innervation [genetic interaction: PMID 15988013]
- Unc13b acts causally upstream of or within regulation of short-term neuronal synaptic plasticity [mutant phenotype: PMID 11832228]
- Unc13b acts causally upstream of or within synaptic transmission, glutamatergic (occurs in hippocampus) [genetic interaction: PMID 11792326]
- Unc13b acts causally upstream of or within synaptic vesicle priming [mutant phenotype: PMID 12070347]
- Unc13b acts causally upstream of or within neuromuscular junction development [genetic interaction: PMID 15988013]
- Unc13b acts causally upstream of or within synaptic transmission, glutamatergic [mutant phenotype: PMID 11832228]
- Unc13b acts causally upstream of or within chemical synaptic transmission [mutant phenotype: PMID 12070347]
- Unc13b has non-kinase phorbol ester receptor activity [author statement supported by traceable reference: PMID 10440375]
- Unc13b has vesicle docking activity; causally upstream of or within synaptic vesicle priming (occurs in CNS neuron (sensu Vertebrata)) [genetic interaction: PMID 19558619]
Other statements:
- Unc13b (located in neuromuscular junction) [direct assay: PMID 15988013]